Olfr121 (MGI:MGI:2177504)
Organism: Mus musculus
Type: Gene Ontology causal activity model

Annotated activities:
- Or10al5 acts causally upstream of or within sensory perception of smell [PMID 14611657]
- Or10al5 acts causally upstream of or within G protein-coupled receptor signaling pathway [PMID 14611657]
- Or10al5 has olfactory receptor activity [PMID 14611657]
Other statements:
- Or10al5 (located in membrane) [PMID 14611657]